EPDR1 (ependymin related protein 1 (zebrafish))
Signalling relations curated in SPIKE. Organism: Homo sapiens.

- Interacts with: UBQLN4 (IP) [PMID 16713569]